Iodoacetic Acid
Mus musculus, Comparative Toxicogenomics Database, MeSH D019807

Iodoacetic Acid results in decreased expression of mRNA:
- Bcl2, Bcl2l10, Ccna2, Ccnb1, Ccnd2, Ccne1, Cyp17a1, Cyp19a1, Esr1, Hsd17b1, Mki67 (PMID 31693920)
- Cga, Lhb (PMID 34453833)

Iodoacetic Acid results in increased expression of mRNA:
- Aifm1, Bax, Cdk4, Cdkn1a, Cyp11a1, Hsd3b1, Star (PMID 31693920)
- Fshb, Kiss1 (PMID 34453833)

Interactions in context:
- [Nitrogen co-treated with Iodoacetic Acid] results in increased expression of GRK1 mRNA (PMID 18624922)
- Octreotide affects the reaction [SSTR1 protein affects the reaction [[Nitrogen co-treated with Iodoacetic Acid] results in increased expression of GRK1 mRNA]] (PMID 18624922)
- Octreotide inhibits the reaction [[Nitrogen co-treated with Iodoacetic Acid] results in increased expression of GRK1 mRNA] (PMID 18624922)
- SSTR1 protein affects the reaction [[Nitrogen co-treated with Iodoacetic Acid] results in increased expression of GRK1 mRNA] (PMID 18624922)
- [Nitrogen co-treated with Iodoacetic Acid] results in increased expression of RGS1 mRNA (PMID 18624922)
- Octreotide inhibits the reaction [[Nitrogen co-treated with Iodoacetic Acid] results in increased expression of RGS1 mRNA] (PMID 18624922)
- SSTR1 protein affects the reaction [[Nitrogen co-treated with Iodoacetic Acid] results in increased expression of RGS1 mRNA] (PMID 18624922)

Effects on cell and tissue processes:
- Iodoacetic Acid results in decreased androstenedione secretion, in Ovarian Follicle (PMID 31693920)
- [Iodoacetic Acid results in decreased androstenedione secretion] which results in decreased secretion of Androstenedione, in Ovarian Follicle (PMID 31693920)
- Iodoacetic Acid results in decreased antral ovarian follicle growth, in Ovarian Follicle (PMID 31693920)
- Iodoacetic Acid results in decreased ATP biosynthetic process, in NIH 3T3 Cells (PMID 19923925)
- Pyruvic Acid inhibits the reaction [Iodoacetic Acid results in decreased ATP biosynthetic process], in NIH 3T3 Cells (PMID 19923925)
- cannabidiolic acid inhibits the reaction [[Iodoacetic Acid affects ATP metabolic process] which results in decreased abundance of Adenosine Triphosphate], in Hippocampus, Neurons, Cell Line (PMID 31104297)
- Cannabidiol inhibits the reaction [[Iodoacetic Acid affects ATP metabolic process] which results in decreased abundance of Adenosine Triphosphate], in Hippocampus, Neurons, Cell Line (PMID 31104297)
- cannabidivarin inhibits the reaction [[Iodoacetic Acid affects ATP metabolic process] which results in decreased abundance of Adenosine Triphosphate], in Hippocampus, Neurons, Cell Line (PMID 31104297)
- cannabigerol inhibits the reaction [[Iodoacetic Acid affects ATP metabolic process] which results in decreased abundance of Adenosine Triphosphate], in Hippocampus, Neurons, Cell Line (PMID 31104297)
- Cannabinol inhibits the reaction [[Iodoacetic Acid affects ATP metabolic process] which results in decreased abundance of Adenosine Triphosphate], in Hippocampus, Neurons, Cell Line (PMID 31104297)
- delta-8-tetrahydrocannabinol inhibits the reaction [[Iodoacetic Acid affects ATP metabolic process] which results in decreased abundance of Adenosine Triphosphate], in Hippocampus, Neurons, Cell Line (PMID 31104297)
- delta(9)-tetrahydrocannabinolic acid inhibits the reaction [[Iodoacetic Acid affects ATP metabolic process] which results in decreased abundance of Adenosine Triphosphate], in Hippocampus, Neurons, Cell Line (PMID 31104297)
- Dronabinol inhibits the reaction [[Iodoacetic Acid affects ATP metabolic process] which results in decreased abundance of Adenosine Triphosphate], in Hippocampus, Neurons, Cell Line (PMID 31104297)
- Iodoacetic Acid affects ATP metabolic process, in Hippocampus, Neurons, Cell Line (PMID 31104297)
- [Iodoacetic Acid affects ATP metabolic process] which results in decreased abundance of Adenosine Triphosphate, in Hippocampus, Neurons, Cell Line (PMID 31104297)
- Cyanamide promotes the reaction [[Nitrogen co-treated with Iodoacetic Acid] results in increased cell death], in Retina (PMID 18624922)
- [Nitrogen co-treated with Iodoacetic Acid] results in increased cell death, in Retina (PMID 18624922)
- Octreotide inhibits the reaction [[Nitrogen co-treated with Iodoacetic Acid] results in increased cell death], in Retina (PMID 18624922)
- pasireotide inhibits the reaction [[Nitrogen co-treated with Iodoacetic Acid] results in increased cell death], in Retina (PMID 18624922)
- SST protein inhibits the reaction [[Nitrogen co-treated with Iodoacetic Acid] results in increased cell death], in Retina (PMID 18624922)
- SSTR1 gene mutant form affects the reaction [Cyanamide promotes the reaction [[Nitrogen co-treated with Iodoacetic Acid] results in increased cell death]], in Retina (PMID 18624922)
- SSTR1 gene mutant form inhibits the reaction [pasireotide inhibits the reaction [[Nitrogen co-treated with Iodoacetic Acid] results in increased cell death]], in Retina (PMID 18624922)
- SSTR1 gene mutant form inhibits the reaction [SST protein inhibits the reaction [[Nitrogen co-treated with Iodoacetic Acid] results in increased cell death]], in Retina (PMID 18624922)
- Iodoacetic Acid results in decreased cell population proliferation, in NIH 3T3 Cells (PMID 26327680)
- Iodoacetic Acid results in increased cellular response to DNA damage stimulus, in NIH 3T3 Cells (PMID 26327680)
- Iodoacetic Acid results in decreased estradiol secretion, in Ovarian Follicle (PMID 31693920)
- [Iodoacetic Acid results in decreased estradiol secretion] which results in decreased secretion of Estradiol, in Ovarian Follicle (PMID 31693920)
- Iodoacetic Acid results in increased progesterone secretion, in Ovarian Follicle (PMID 31693920)
- [Iodoacetic Acid results in increased progesterone secretion] which results in increased secretion of Progesterone, in Ovarian Follicle (PMID 31693920)
- Iodoacetic Acid affects steroid hormone secretion, in Ovarian Follicle (PMID 31693920)
- [Iodoacetic Acid affects steroid hormone secretion] which results in decreased secretion of Androstenedione, in Ovarian Follicle (PMID 31693920)
- [Iodoacetic Acid affects steroid hormone secretion] which results in decreased secretion of Estradiol, in Ovarian Follicle (PMID 31693920)
- [Iodoacetic Acid affects steroid hormone secretion] which results in decreased secretion of Testosterone, in Ovarian Follicle (PMID 31693920)
- [Iodoacetic Acid affects steroid hormone secretion] which results in increased secretion of Pregnenolone, in Ovarian Follicle (PMID 31693920)
- [Iodoacetic Acid affects steroid hormone secretion] which results in increased secretion of Progesterone, in Ovarian Follicle (PMID 31693920)
- Iodoacetic Acid results in decreased testosterone secretion, in Ovarian Follicle (PMID 31693920)
- [Iodoacetic Acid results in decreased testosterone secretion] which results in decreased secretion of Testosterone, in Ovarian Follicle (PMID 31693920)
